Reaction: NAD(P) (MNXM137) + 13,14-dihydro-15-oxo-prostaglandin E2 (MNXM733372) = 15-oxoprostaglandin E2 (MNXM1619) + NAD(P)H (MNXM162231)
Not balanced or not checked.
Compounds:
- NAD(P) (MNXM137; metacycM:NAD-P-OR-NOP), C21H25N7O14P2*, charge -1, SMILES [*]O[C@@H]1[C@H](O)[C@@H](COP(=O)([O-])OP(=O)([O-])OC[C@H]2O[C@@H]([N+]3=CC=CC(C(N)=O)=C3)[C@H](O)[C@@H]2O)O[C@H]1N1C=NC2=C(N)N=CN=C21
- 13,14-dihydro-15-oxo-prostaglandin E2 (MNXM733372; chebi:57402), C20H31O5, charge -1, SMILES CCCCCC(=O)CC[C@H]1[C@H](O)CC(=O)[C@@H]1C/C=C\CCCC(=O)[O-]
- 15-oxoprostaglandin E2 (MNXM1619; chebi:57400), C20H29O5, charge -1, SMILES CCCCCC(=O)/C=C/[C@H]1[C@H](O)CC(=O)[C@@H]1C/C=C\CCCC(=O)[O-]
- NAD(P)H (MNXM162231; metacycM:NADH-P-OR-NOP), C21H26N7O14P2*, charge -2, SMILES [*]O[C@@H]1[C@H](O)[C@@H](COP(=O)([O-])OP(=O)([O-])OC[C@H]2O[C@@H](N3C=CCC(C(N)=O)=C3)[C@H](O)[C@@H]2O)O[C@H]1N1C=NC2=C1N=CN=C2N

The same reaction in each source database:
- MetaCyc: 15-dehydro-13,14-dihydro-prostaglandin E2 + NAD(P)+ <= 15-dehydro-prostaglandin E2 + NAD(P)H + H+
- ModelSEED: (5Z)-(15S)-11alpha-Hydroxy-9,15-dioxoprostanoate + NAD-P-OR-NOP = H+ + (5Z,13E)-11alpha-Hydroxy-9,15-dioxoprost-13-enoate + NADH-P-OR-NOP

Names: prostaglandin 13-reductase; (5Z)-(15S)-11alpha-hydroxy-9,15-dioxoprostanoate:NAD(P)+ delta13-oxidoreductase; (5Z)-11alpha-hydroxy-9,15-dioxoprost-5-enoate:NAD(P)+ delta13-oxidoreductase; 11alpha-hydroxy-9,15-dioxoprostanoate:NAD(P)+ delta13-oxidoreductase; 15-OXOPROSTAGLANDIN-13-REDUCTASE-RXN.c; 15-ketoprostaglandin delta13-reductase; 15-oxo-delta13-prostaglandin reductase; 15-oxoprostaglandin 13-oxidase; delta13-15-ketoprostaglandin reductase; prostaglandin delta13-reductase; 15-oxoprostaglandin 13-reductase
EC numbers: 1.3.1.48 (15-oxoprostaglandin 13-reductase)
Source identifiers: MetaCyc 15-OXOPROSTAGLANDIN-13-REDUCTASE-RXN, ModelSEED rxn17381
MetaNetX MNXR115016
